adenine glycosylase
EC 3.2.2.31
Class: Hydrolases > Glycosylases > Hydrolysing N-glycosyl compounds
Systematic name: adenine-DNA deoxyribohydrolase (adenine-releasing)
Also called: mutY (gene name); A/G-specific adenine glycosylase

## Reaction
  Hydrolyses free adenine bases from 7,8-dihydro-8-oxoguanine:adenine mismatched double-stranded DNA, leaving an apurinic site.

## Comment
  The enzyme serves as a mismatch repair enzyme that works to correct 7,8-dihydro-8-oxoguanine:adenine mispairs that arise in DNA when error-prone synthesis occurs past 7,8-dihydro-8-oxoguanine (GO) lesions in DNA. The enzyme excises the adenine of the mispair, producing an apurinic site sensitive to AP endonuclease activity. After removing the undamaged adenine the enzyme remains bound to the site to prevent EC 3.2.2.23 (MutM) from removing the GO lesion, which could lead to a double strand break. In vitro the enzyme is also active with adenine:guanine, adenine:cytosine, and adenine:7,8-dihydro-8-oxoadenine (AO) mispairs, removing the adenine in all cases.

## Orthologs
  A/G-specific adenine glycosylase (mutY, K03575): human MUTYH; Arabidopsis AT4G12740; E. coli mutY

## History
  EC 3.2.2.31 created 2018
